TROAP (trophinin associated protein (tastin))
Signalling relations curated in SPIKE. Organism: Homo sapiens.

Interacts with: BYSL (IP) [PMID 16713569]